EGR2: pathway-derived functional interactions
Reactome functional interaction network. Organism: Homo sapiens.

EGR2 acts on [activation, same complex, shared input] CHD4, NAB2.
EGR2 acts on [expression control] ABCB1, BSG, DDX20, HOXB2, SPINT1.
EGR2 acts on and is inhibited (-) by [activation, inhibition] BCL6.
EGR2 inhibits (-) [inhibition] EGR1.
EGR2 inhibits (-) and is acted on by [activation, expression control, inhibition] EP300, RXRA.
EGR2 inhibits (-) and is acted on by [activation, inhibition, same complex, same reaction, shared input] ASH2L, DPY30, H3-3A, H3C1, H3C15, H4C1, KDM6A, KMT2C, KMT2D, NCOA6, PAGR1, PAXIP1, POLR2A, POLR2B, POLR2C, POLR2D, POLR2E, POLR2F, POLR2G, POLR2H, POLR2I, POLR2J, POLR2K, POLR2L, RBBP5, WDR5.
EGR2 inhibits (-) and is acted on by [activation, inhibition, same complex, shared input] JUN.
EGR2 inhibits (-) and is acted on by [activation, inhibition, same reaction] FOS, HOXB1, MEIS1, PBX1, PKNOX1.
EGR2 inhibits (-) and is acted on by [activation, inhibition] NCOA3, NFATC1, NFATC2, NFATC3, PIAS2, RARA, RARG.
EGR2 is acted on by [expression control, same reaction] SRF.
EGR2 is acted on by [expression control] BATF, ELK4, MEF2A, MEF2C, NFKB1, POU2F2, RAD21.
EGR2 is functionally linked, without direction, to [same complex, shared input] MAFB, NAB1, SMARCA4, SOX10, SREBF2, TEAD1, WWTR1, YAP1.
EGR2 is functionally linked, without direction, to [same reaction] ADGRV1, CREB1, FOSB, FOSL1, HOXB3, JUNB, JUND, KLF4, MEF2D, PARP14, STAT6.
EGR2 is inhibited by (-) [inhibition] IRF4.